Curated chemical-gene interactions, Comparative Toxicogenomics Database
Organism: Homo sapiens

The compound results in increased expression of mRNA:
- HMOX1 (PMID 15901601)

The compound results in increased expression of protein:
- HMOX1 (PMID 15901601)

Interactions in context:
- butyloxycarbonyl-phenylalanyl-leucyl-phenylalanyl-leucyl-phenylalanine inhibits the reaction [the compound results in increased expression of HMOX1 protein] (PMID 15901601)
- Pertussis Toxin inhibits the reaction [the compound results in increased expression of HMOX1 protein] (PMID 15901601)
- the compound inhibits the reaction [IL1B results in increased expression of SELE protein] (PMID 15901601)
- the compound inhibits the reaction [IL1B results in increased expression of VCAM1 protein] (PMID 15901601)
- the compound promotes the reaction [PTPN6 protein binds to KDR protein] (PMID 18193074)
- the compound promotes the reaction [VEGFA promotes the reaction [PTPN6 protein binds to KDR protein]] (PMID 18193074)
- the compound inhibits the reaction [VEGFA results in increased phosphorylation of MAPK1 protein] (PMID 18193074)
- the compound inhibits the reaction [VEGFA results in increased expression of and results in increased activity of MMP9 protein] (PMID 18193074)
- the compound inhibits the reaction [VEGFA results in increased localization of RELA protein] (PMID 18193074)
- the compound inhibits the reaction [TNF results in increased expression of SELE protein] (PMID 15901601)
- the compound inhibits the reaction [TNF results in increased expression of VCAM1 protein] (PMID 15901601)
- protoporphyrin IX inhibits the reaction [the compound inhibits the reaction [TNF results in increased expression of VCAM1 protein]] (PMID 15901601)

Compound: 16-(4-fluorophenoxy)lipoxin A4 (MeSH C447621)
